EC 2.7.1.137: phosphatidylinositol 3-kinase (BRENDA) (part 5 of 10)
Reaction: ATP + 1-phosphatidyl-1D-myo-inositol = ADP + 1-phosphatidyl-1D-myo-inositol 3-phosphate
Variants in Homo sapiens: S90A (site-directed mutagenesis, basal Beclin-1-associated Vps34 activity is decreased in cells expressing S90A Beclin-1, and increased in cells expressing S90E Beclin-1) [Backer 2016]; S90E (site-directed mutagenesis, basal Beclin-1-associated Vps34 activity is decreased in cells expressing S90A Beclin-1, and increased in cells expressing S90E Beclin-1) [Backer 2016]; Y231F (Vps34 is activated in Src-transformed cells by phosphorylation at Tyr231 and Tyr310, and kinase-dead or Y231F Vps34 blocks Src-mediated transformation. Expression of Y231F Vps34 causes a reduction in insulin-stimulated activation of S6K1) [Backer 2016]
Subunits in Homo sapiens: dimer (1 * 85000 + 1 * 110000) [Stirdivant 1997, Volinia 1994, Anderson 2003]; dimer (1 * 85000, class IA regulatory/adaptor subunit, + 1 * 110000, class IB catalytic subunit) [Curnock 2003]; dimer (1 * 128900, catalytic subunit, recombinant isozyme alpha, + 1 * 83400, regulatory subunit, recombinant isozyme alpha, mass spectrometry, 1 * 110000, catalytic subunit, + 1 * 85000, regulatory subunit, recombinant isozymes alpha-delta, SDS-PAGE) [Meier 2004]; heterodimer (PI3K is a heterodimer composed of a p85 regulatory subunit and a p110 catalytic subunit) [Liu 2010]; PI3K contains a Src homology 3, SH3, domain, residues 1-83, overall structure, overview [Batra-Safferling 2009]; heterodimer (the regulatory p85 subunit of PI3K stabilizes catalytic subunit p110, but also inhibits its lipid kinase activity) [Wang 2009]; Vps34 contains three distinct domains: the N-terminal C2 domain, central accessory domain and C-terminal catalytic domain [Itakura 2008]
Molecular weight in Homo sapiens: 85000 Da (1 * 85000 + 1 * 110000) [Stirdivant 1997, Volinia 1994, Anderson 2003]; 110000 Da (1 * 85000 + 1 * 110000) [Stirdivant 1997, Volinia 1994, Anderson 2003]; 85000 Da (1 * 85000, class IA regulatory/adaptor subunit, + 1 * 110000, class IB catalytic subunit) [Curnock 2003]; 110000 Da (1 * 85000, class IA regulatory/adaptor subunit, + 1 * 110000, class IB catalytic subunit) [Curnock 2003]; 85000 Da (1 * 128900, catalytic subunit, recombinant isozyme alpha, + 1 * 83400, regulatory subunit, recombinant isozyme alpha, mass spectrometry, 1 * 110000, catalytic subunit, + 1 * 85000, regulatory subunit, recombinant isozymes alpha-delta, SDS-PAGE) [Meier 2004]; 110000 Da (1 * 128900, catalytic subunit, recombinant isozyme alpha, + 1 * 83400, regulatory subunit, recombinant isozyme alpha, mass spectrometry, 1 * 110000, catalytic subunit, + 1 * 85000, regulatory subunit, recombinant isozymes alpha-delta, SDS-PAGE) [Meier 2004]; 128900 Da (1 * 128900, catalytic subunit, recombinant isozyme alpha, + 1 * 83400, regulatory subunit, recombinant isozyme alpha, mass spectrometry, 1 * 110000, catalytic subunit, + 1 * 85000, regulatory subunit, recombinant isozymes alpha-delta, SDS-PAGE) [Meier 2004]
pH optimum in Homo sapiens: 7.4 (assay at) [Alaimo 2005, Wang 2009, Scholl 2008, Ayral-Kaloustian 2009]; 7.5 (assay at) [Meier 2004]
Temperature optimum in Homo sapiens: 22 °C (assay at room temperature) [Alaimo 2005, Meier 2004, Wang 2009]; 37 °C (assay at) [Scholl 2008, Lau 2008, Ayral-Kaloustian 2009]
Crystal structure in Homo sapiens: crystal structure of PI3K SH3 domain at 2.0 A resolution [Liang 1996]; in complex with inhibitor E5E2, hanging drop vapour diffusion method, 100 mM Tris pH 7.2, 200 mM ammonium sulfate, 21% PEG 4000 [Xie 2008]; purified detagged recombinant PI3K SH3 domain, residues 1-83, crystallized in presence of peptide ligands PD1R or PD1, the crystals do not contain the PD1 ligand, instead, the ligand binding site is partially occupied by residues Arg18 and Trp55 from the symmetry-related PI3K SH3 molecule. Sitting drop vapor diffusion method by mixing of 0.001 ml of protein-peptide mixture and 0.001 ml of reservoir solution containing for PD1R crystals 100 mM CAPS buffer, pH 10.5, 2 M ammonium sulfate and 0.2 M lithium sulfate or for PD1 crystals 100 mM Na-citrate buffer, pH 5.5, 0.5 M ammonium sulfate and 1 M lithium sulfate, 17°C, several weeks, X-ray diffraction structure determination and analysis at 1.7 A resolution [Batra-Safferling 2009]
Cloning in Homo sapiens: class II phosphoinositide 3-kinase with a C2 domain, cloned from a U937 monocyte cDNA library, expression in mammalian and insect cells [Arcaro 1998]; class II phosphoinositide 3-kinase, PI 3-kinase C2b, with a C2 domain is cloned from a U937 monocyte cDNA library and expressed in mammalian and insect cells [Arcaro 1998]; cloning of a human phosphoinositide 3-kinase with a C2 domain that displays reduced sensitivity to the inhibitor wortmannin [Domin 1997]; phosphoinositide-3 kinase isotype, p110 gamma [Stoyanov 1995]; C2 domain-containing phosphoinositide 3-kinase, HsC2-PI3K [Brown 1997]; PIK3C2G is mapped to chromosome 12 [Rozycka 1998]; expression of the wild-type p110 alpha protein in CHO cells [Stirdivant 1997]; expression of the catalytic subunit p110alpha of the wild-type and mutant enzymes in COS-1 cells [Alaimo 2005]; construction of a tetracycline-inducible expression system by introducing a regulatory plasmid, which constitutively expresses tetracycline-sensitive transactivator, and a response plasmid, containing a tetracycline response element in form of a heptameric repeat of the tetR binding site, under control of a minimal CMV promotor, into Jurkat cells, individual and coexpression of the Myc-tagged enzyme subunits in the Jurkat cell system, determination of expression levels, overview [Curnock 2003]; class Ia isozymes, DNA sequence determination and analysis, expression of His-tagged isozymes or P85 and p110 subunits alone in Spodoptera frugiperda Sf9 insect cells utilizing the baculovirus infection system [Meier 2004]; expressed in Escherichia coli [Xie 2008]; expression of GST-tagged PI3K SH3 domain in Escherichia coli strain Bl21 [Batra-Safferling 2009]; genotyping [Zhao 2010]; stable expression of GFP-tagged Atg14 in NIH3T3 cells, transient co-expression of N-terminally Myc-, HA-, or FLAG-tagged Atg14, Beclin 1, and UVRAG in HEK-293T cells [Itakura 2008]; transient co-expression of N-terminally Myc-, HA-, or FLAG-tagged Beclin 1 in HEK-293T cells [Itakura 2008]; transient co-expression of N-terminally Myc-, HA-, or FLAG-tagged UVRAG in HEK-293T cells [Itakura 2008]; gene PIK3R2 [Mirzaa 2015]
Purification in Homo sapiens: recombinant His-tagged class Ia isozymes and recombinant His-tagged p85 and p110 subunits from insect cells by nickel affinity chromatography to homogeneity [Meier 2004]; recombinant GST-tagged PI3K SH3 domain from Escherichia coli strain BL21 by glutathione affinity chromatography, followed by removal of the tag and gel filtration [Batra-Safferling 2009]
Application in Homo sapiens: drug development (the enzyme is a potential target for drug development, e.g. in cancer therapy, analysis of inhibitory potential of LY294002 inhibotr analogues) [Alaimo 2005]; pharmacology (development of specific isozyme inhibitors may offer therapeutic benefit in a broad range of clinical settings related to cancer, inflammatory and immunological diseases) [Anderson 2003]; medicine (selective enhancement of the PI3K activity in the nuclear accumbens shell may be one of key alterations underlying the long-term cocaine sensitization. To the extent cocaine sensitization is an important factor in human cocaine abuse, pharmacological interventions targeted toward the NAc shell PI3K alteration may be useful in cocaine abuse treatment) [Zhang 2006]; medicine (p110a is a target for cancer therapies) [Vogt 2007]; medicine (inhibition of the class I PI3K signaling pathway is a potential strategy for managing gastric cancers) [Xing 2008]; medicine (dual inhibition of the mTORC1 complex and the IGF-1/IGF-1R/PI3K/Akt pathway in acute myeloid leukemia may enhance the efficacy of mTOR inhibitors in treatment of this disease) [Tamburini 2008]; medicine (PI 3-K inhibitors may represent a novel strategy for overcoming resistance to TRAIL-mediated apoptosis in oral squamous cell carcinoma cell) [Uchida 2007]; medicine (inhibition of PI 3-K enhances the susceptibility of oral squamous cell carcinoma cells to anticancer drug-mediated apoptosis through regulation of expression and post-translational modification of both pro- and antiapoptotic proteins. These findings could potentially lead to new strategies for improving the efficacy of anticancer drugs in oral squamous cell carcinoma cells) [Iwase 2007]; medicine (inhibitors of PI3K/Akt may prove to be useful novel therapies in the treatment of asthma and chronic obstructive pulmonary disease) [Ito 2007]; medicine (PI3K inhibitors might have therapeutic potential when combined with cycloheximide in the treatment of hepatoma) [Shen 2007]; medicine (PI3K lipid kinase is an attractive target for the development of therapeutic agents to treat cancer and other related diseases) [Xie 2008]; drug development (the PI3K/Akt signaling pathway is a therapeutic target in treatment of medulloblastoma disease, a primitive neuroectodermal tumor, and the most common malignant pediatric brain tumor) [Baryawno 2010]; drug development (the enzyme is a target for drug design in cancer therapy. Combined targeting of PI3K and mTOR presents an opportunity for robust and synergistic anticancer efficacy) [Ayral-Kaloustian 2009]
Application in Homo sapiens: drug development (the regulatory subunit p55PIK of PI3K is a trget for inhibitor development in cancer therapy) [Hu 2008]
Names used in Homo sapiens: p110delta I PI3K. [Vanhaesebroeck 1997]; p85a phosphoinositide 3-kinase [Baynes 2000]; HsC2-PI3K [Brown 1997]; phosphatidylinositol 3-kinase [Srivastava 2005, Jones 2005, Zhang 2006, Vogt 2007, Kang 2010]; PtdIns 3-kinase [Srivastava 2005]; the enzyme belongs to the PI3-K family [Alaimo 2005]; phosphoinositide 3-kinase [Alaimo 2005, Curnock 2003, Meier 2004]; PI3-K [Alaimo 2005, Montenegro 2009]; class I phosphoinositide 3-kinase [Anderson 2003]; PI3-kinase [Anderson 2003, Havasi 2008, Scholl 2008, Itakura 2008]; PI3K [Meier 2004, Zhang 2006, Vogt 2007, Xing 2008, Mostefai 2008, Maira 2008, Mitchell 2007, Liu 2010, Batra-Safferling 2009, Wu 2009, Sarveswaran 2009, Eichhorn 2008, Baryawno 2010, Zhao 2010, Kang 2010, Rivard 2009, Kinoshita 2008, Wang 2009, Scholl 2008, McLaughlin 2008, Lau 2008, Ayral-Kaloustian 2009, Pereira 2008, Fernandes 2009, Hu 2008]; PI3K [Akashi 2009, Marwick 2010, Chan 2009, Burrows 2016]; hVps34 [Johnson 2006]; type III phosphatidylinositol 3-kinase [Johnson 2006]; hVps34 PI 3-kinase [Zeng 2006]; p110a [Vogt 2007]; PI 3-kinase [von Vietinghoff 2007, Terragni 2008, Ding 2008, Karam 2012]; PI3 K [Liu 2008]; PI 3-K [Iwase 2007]; PI3 kinase [Tsoyi 2008]; PI-3K [Popa-Nita 2007]; phosphatidyl-inositol-3-kinase [Xie 2008, Mitchell 2007]; PI3Kgamma (p110gamma catalytic subunit) [Xie 2008]; phosphatidylinositol 3'-kinase [Sarveswaran 2009]; class III phosphatidylinositol 3-kinase [Itakura 2008]; class III PI3K [Marwick 2010]; class III PI3K consists of a single family member, vacuolar protein sorting mutant 34 protein, Vps34p, which is associated with Vsp15 [Marwick 2010]; protein sorting mutant 34 protein [Marwick 2010]; Vps34p [Marwick 2010]; VPS34 [Zheng 2010, Venkatareddy 2016, Backer 2016]; class 3 phosphatidylinositol 3-kinase vacuolar protein sorting 34 [Venkatareddy 2016]; PtdIns 3-kinase vacuolar protein sorting 34 [Venkatareddy 2016]; phosphoinositide-3-kinase [Mirzaa 2015]; PIK3 [Mirzaa 2015]; phosphatidylinositide 3-kinase [Burrows 2016]; class III phosphoinositide 3-kinase [Backer 2016]; vacuolar protein sorting 34 [Backer 2016]

References:
[Vanhaesebroeck 1997] Vanhaesebroeck, B.; Welham, M.J.; Kotani, K.; Stein, R.; Warne, P.H.; Zvelebil, M.J.; Higashi, K.; Volinia, S.; Downward, J.; Waterfield, M.D. P110delta, a novel phosphoinositide 3-kinase in leukocytes (1997), Proc. Natl. Acad. Sci. USA, 94, 4330-4335.
[Arcaro 1998] Arcaro, A.; Volinia, S.; Zvelebil, M.J.; Stein, R.; Watton, S.J.; Layton, M.J.; Gout, I.; Ahmadi, K.; Downward, J.; Waterfield, M.D. Human phosphoinositide 3-kinase C2b, the role of calcium and the C2 domain in enzyme activity (1998), J. Biol. Chem., 273, 33082-33090.
[Baynes 2000] Baynes, K.C.R.; Beeton, C.A.; Panayotou, G.; Stein, R.; Soos, M.; Hansen, T.; Simpson, H.; O'Rahilly, S.; Shepherd, P.R.; Whitehead, J.P. Natural variants of human p85a phosphoinositide 3-kinase in severe insulin resistance: a novel variant with impaired insulin-stimulated lipid kinase activity (2000), Diabetologia, 43, 321-331.
[Domin 1997] Domin, J.; Pages, F.; Volinia, S.; Rittenhouse, S.E.; Zvelebil, M.J.; Stein, R.C.; Waterfield, M.D. Cloning of a human phosphoinositide 3-kinase with a C2 domain that displays reduced sensitivity to the inhibitor wortmannin (1997), Biochem. J., 326, 139-147.
[Liang 1996] Liang, J.; Chen, J.K.; Schreiber, S.L.; Clardy, J. Crystal structure of PI3K SH3 domain at 2.0.ANG. resolution (1996), J. Mol. Biol., 257, 632-643.
[Stoyanov 1995] Stoyanov, B.; Volinia, S.; Hanck, T.; Rubio, I.; Loubtchenkov, M.; Malek, D.; Stoyanova, S.; Vanhaesebroeck, B.; Dhand, R.; et al. Cloning and characterization of a G protein-activated human phosphoinositide-3 kinase (1995), Science, 269, 690-693.
[Brown 1997] Brown, R.A.; Ho, L.K.; Weber-Hall, S.J.; Shipley, J.M.; Fry, M.J. Identification and cDNA cloning of a novel mammalian C2 domain-containing phosphoinositide 3-kinase, HsC2-PI3K (1997), Biochem. Biophys. Res. Commun., 233, 537-544.
[Rozycka 1998] Rozycka, M.; Lu, Y.J.; Brown, R.A.; Lau, M.R.; Shipley, J.M.; Fry, M.J. cDNA cloning of a third human C2-domain-containing class II phosphoinositide 3-kinase, PI3K-C2gamma, and chromosomal assignment of this gene (PIK3C2G) to 12p12 (1998), Genomics, 54, 569-574.
[Stirdivant 1997] Stirdivant, S.M.; Ahern, J.; Conroy, R.R.; Barnett, S.F.; Ledder, L.M.; Oliff, A.; Heimbrook, D.C. Cloning and mutagenesis of the p110 alpha subunit of human phosphoinositide 3'-hydroxykinase (1997), Bioorg. Med. Chem., 5, 65-74.
[Volinia 1994] Volinia, S.; Hiles, I.; Ormondroyd, E.; Nizetic, D.; Antonacci, R.; Rocchi, M.; Waterfield, M.D. Molecular cloning, cDNA sequence, and chromosomal localization of the human phosphatidylinositol 3-kinase p110 alpha (PIK3CA) gene (1994), Genomics, 24, 472-477.
[Srivastava 2005] Srivastava, R.; Ratheesh, A.; Gude, R.K.; Rao, K.V.K.; Panda, D.; Subrahmanyam, G. Resveratrol inhibits type II phosphatidylinositol 4-kinase: A key component in pathways of phosphoinositide turn over (2005), Biochem. Pharmacol., 70, 1048-1055.
[Alaimo 2005] Alaimo, P.J.; Knight, Z.A.; Shokat, K.M. Targeting the gatekeeper residue in phosphoinositide 3-kinases (2005), Bioorg. Med. Chem., 13, 2825-2836.
[Jones 2005] Jones, D.R.; Paneda, C.; Villar, A.V.; Alonso, A.; Goni, F.M.; Butikofer, P.; Brodbeck, U.; Shepherd, P.R.; Varela-Nieto, I. Phosphorylation of glycosyl-phosphatidylinositol by phosphatidylinositol 3-kinase changes its properties as a substrate for phospholipases (2005), FEBS Lett., 579, 59-65.
[Anderson 2003] Anderson, K.E.; Jackson, S.P. Class I phosphoinositide 3-kinases (2003), Int. J. Biochem. Cell Biol., 35, 1028-1033.
[Curnock 2003] Curnock, A.P.; Ward, S.G. Development and characterization of tetracycline-regulated phosphoinositide 3-kinase mutants: assessing the role of multiple phosphoinositide 3-kinases in chemokine signaling (2003), J. Immunol. Methods, 273, 29-41.
[Meier 2004] Meier, T.I.; Cook, J.A.; Thomas, J.E.; Radding, J.A.; Horn, C.; Lingaraj, T.; Smith, M.C. Cloning, expression, purification, and characterization of the human Class Ia phosphoinositide 3-kinase isoforms (2004), Protein Expr. Purif., 35, 218-224.
[Zhang 2006] Zhang, X.; Mi, J.; Wetsel, W.C.; Davidson, C.; Xiong, X.; Chen, Q.; Ellinwood, E.H.; Lee, T.H. PI3 kinase is involved in cocaine behavioral sensitization and its reversal with brain area specificity (2006), Biochem. Biophys. Res. Commun., 340, 1144-1150.
[Johnson 2006] Johnson, E.E.; Overmeyer, J.H.; Gunning, W.T.; Maltese, W.A. Gene silencing reveals a specific function of hVps34 phosphatidylinositol 3-kinase in late versus early endosomes (2006), J. Cell Sci., 119, 1219-1232.
[Zeng 2006] Zeng, X.; Overmeyer, J.H.; Maltese, W.A. Functional specificity of the mammalian Beclin-Vps34 PI 3-kinase complex in macroautophagy versus endocytosis and lysosomal enzyme trafficking (2006), J. Cell Sci., 119, 259-270.
[Vogt 2007] Vogt, P.K.; Kang, S.; Elsliger, M.A.; Gymnopoulos, M. Cancer-specific mutations in phosphatidylinositol 3-kinase (2007), Trends Biochem. Sci., 32, 342-349.
[Xing 2008] Xing, C.; Zhu, B.; Liu, H.; Yao, H.; Zhang, L. Class I phosphatidylinositol 3-kinase inhibitor LY294002 activates autophagy and induces apoptosis through p53 pathway in gastric cancer cell line SGC7901 (2008), Acta Biochim. Biophys. Sin. (Shanghai), 40, 194-201.
[von Vietinghoff 2007] von Vietinghoff, S.; Choi, M.; Rolle, S.; Luft, F.C.; Kettritz, R. Febrile temperatures control antineutrophil cytoplasmic autoantibody-induced neutrophil activation via inhibition of phosphatidylinositol 3-kinase/Akt (2007), Arthritis Rheum., 56, 3149-3158.
[Liu 2008] Liu, P.; Xu, B.; Li, J.; Lu, H. LY294002 inhibits leukemia cell invasion and migration through early growth response gene 1 induction independent of phosphatidylinositol 3-kinase-Akt pathway (2008), Biochem. Biophys. Res. Commun., 377, 187-190.
[Tamburini 2008] Tamburini, J.; Chapuis, N.; Bardet, V.; Park, S.; Sujobert, P.; Willems, L.; Ifrah, N.; Dreyfus, F.; Mayeux, P.; Lacombe, C.; Bouscary, D. Mammalian target of rapamycin (mTOR) inhibition activates phosphatidylinositol 3-kinase/Akt by up-regulating insulin-like growth factor-1 receptor signaling in acute myeloid leukemia: rationale for therapeutic inhibition of both pathways (2008), Blood, 111, 379-382.
[Terragni 2008] Terragni, J.; Graham, J.R.; Adams, K.W.; Schaffer, M.E.; Tullai, J.W.; Cooper, G.M. Phosphatidylinositol 3-kinase signaling in proliferating cells maintains an anti-apoptotic transcriptional program mediated by inhibition of FOXO and non-canonical activation of NFkappaB transcription factors (2008), BMC Cell Biol., 9, 6.
[Uchida 2007] Uchida, M.; Iwase, M.; Takaoka, S.; Yoshiba, S.; Kondo, G.; Watanabe, H.; Ohashi, M.; Nagumo, M.; Shintani, S. Enhanced susceptibility to tumor necrosis factor-related apoptosis-inducing ligand-mediated apoptosis in oral squamous cell carcinoma cells treated with phosphatidylinositol 3-kinase inhibitors (2007), Int. J. Oncol., 30, 1163-1171.
[Iwase 2007] Iwase, M.; Yoshiba, S.; Uchid, M.; Takaoka, S.; Kurihara, Y.; Ito, D.; Hatori, M.; Shintani, S. Enhanced susceptibility to apoptosis of oral squamous cell carcinoma cells subjected to combined treatment with anticancer drugs and phosphatidylinositol 3-kinase inhibitors (2007), Int. J. Oncol., 31, 1141-1147.
[Tsoyi 2008] Tsoyi, K.; Park, H.B.; Kim, Y.M.; Chung, J.I.; Shin, S.C.; Lee, W.S.; Seo, H.G.; Lee, J.H.; Chang, K.C.; Kim, H.J. Anthocyanins from black soybean seed coats inhibit UVB-induced inflammatory cylooxygenase-2 gene expression and PGE2 production through regulation of the nuclear factor-kappaB and phosphatidylinositol 3-kinase/Akt pathway (2008), J. Agric. Food Chem., 56, 8969-8974.
[Havasi 2008] Havasi, A.; Li, Z.; Wang, Z.; Martin, J.L.; Botla, V.; Ruchalski, K.; Schwartz, J.H.; Borkan, S.C. Hsp27 inhibits Bax activation and apoptosis via a phosphatidylinositol 3-kinase-dependent mechanism (2008), J. Biol. Chem., 283, 12305-12313.
[Mostefai 2008] Mostefai, H.A.; Agouni, A.; Carusio, N.; Mastronardi, M.L.; Heymes, C.; Henrion, D.; Andriantsitohaina, R.; Martinez, M.C. Phosphatidylinositol 3-kinase and xanthine oxidase regulate nitric oxide and reactive oxygen species productions by apoptotic lymphocyte microparticles in endothelial cells (2008), J. Immunol., 180, 5028-5035.
[Popa-Nita 2007] Popa-Nita, O.; Rollet-Labelle, E.; Thibault, N.; Gilbert, C.; Bourgoin, S.G.; Naccache, P.H. Crystal-induced neutrophil activation. IX. Syk-dependent activation of class Ia phosphatidylinositol 3-kinase (2007), J. Leukoc. Biol., 82, 763-773.
[Ito 2007] Ito, K.; Caramori, G.; Adcock, I.M. Therapeutic potential of phosphatidylinositol 3-kinase inhibitors in inflammatory respiratory disease (2007), J. Pharmacol. Exp. Ther., 321, 1-8.
[Maira 2008] Maira, S.M.; Stauffer, F.; Brueggen, J.; Furet, P.; Schnell, C.; Fritsch, C.; Brachmann, S.; Chene, P.; De Pover, A.; Schoemaker, K.; Fabbro, D.; Gabriel, D.; Simonen, M.; Murphy, L.; Finan, P.; Sellers, W.; Garcia-Echeverria, C. Identification and characterization of NVP-BEZ235, a new orally available dual phosphatidylinositol 3-kinase/mammalian target of rapamycin inhibitor with potent in vivo antitumor activity (2008), Mol. Cancer Ther., 7, 1851-1863.
[Shen 2007] Shen, J.; Jiang, J.; Wei, Y.; Zhou, L.; Liu, D.; Zhou, J.; Gu, J. Two specific inhibitors of the phosphatidylinositol 3-kinase LY294002 and wortmannin up-regulate beta1,4-galactosyltransferase I and thus sensitize SMMC-7721 human hepatocarcinoma cells to cycloheximide-induced apoptosis (2007), Mol. Cell. Biochem., 304, 361-367.
[Xie 2008] Xie, P.; Williams, D.S.; Atilla-Gokcumen, G.E.; Milk, L.; Xiao, M.; Smalley, K.S.; Herlyn, M.; Meggers, E.; Marmorstein, R. Structure-based design of an Organoruthenium phosphatidyl-inositol-3-kinase inhibitor reveals a switch governing lipid kinase potency and selectivity (2008), ACS Chem. Biol., 3, 305-316.
[Mitchell 2007] Mitchell, C.; Kabolizadeh, P.; Ryan, J.; Roberts, J.D.; Yacoub, A.; Curiel, D.T.; Fisher, P.B.; Hagan, M.P.; Farrell, N.P.; Grant, S.; Dent, P. Low-dose BBR3610 toxicity in colon cancer cells is p53-independent and enhanced by inhibition of epidermal growth factor receptor (ERBB1)-phosphatidyl inositol 3 kinase signaling (2007), Mol. Pharmacol., 72, 704-714.
[Ding 2008] Ding, Y.; Choi, K.J.; Kim, J.H.; Han, X.; Piao, Y.; Jeong, J.H.; Choe, W.; Kang, I.; Ha, J.; Forman, H.J.; Lee, J.; Yoon, K.S.; Kim, S.S. Endogenous hydrogen peroxide regulates glutathione redox via nuclear factor erythroid 2-related factor 2 downstream of phosphatidylinositol 3-kinase during muscle differentiation (2008), Am. J. Pathol., 172, 1529-1541.
[Liu 2010] Liu, H.; Li, H.; Guo, L.; Li, M.; Li, C.; Wang, S.; Jiang, W.; Liu, X.; McNutt, M.A.; Li, G. Mechanisms involved in phosphatidylinositol 3-kinase pathway mediated up-regulation of the mu opioid receptor in lymphocytes (2010), Biochem. Pharmacol., 79, 516-523.
[Batra-Safferling 2009] Batra-Safferling, R.; Granzin, J.; Moedder, S.; Hoffmann, S.; Willbold, D. Structural studies of the phosphatidylinositol 3-kinase (PI3K) SH3 domain in complex with a peptide ligand: role of the anchor residue in ligand binding (2009), Biol. Chem., 391, 33-42.
[Wu 2009] Wu, J.; Ding, W.G.; Matsuura, H.; Tsuji, K.; Zang, W.J.; Horie, M. Inhibitory actions of the phosphatidylinositol 3-kinase inhibitor LY294002 on the human Kv1.5 channel (2009), Br. J. Pharmacol., 156, 377-387.
[Sarveswaran 2009] Sarveswaran, S.; Myers, C.E.; Ghosh, J. MK591, a leukotriene biosynthesis inhibitor, induces apoptosis in prostate cancer cells: Synergistic action with LY294002, an inhibitor of phosphatidylinositol 3'-kinase (2009), Cancer Lett., 291, 167-176.
[Eichhorn 2008] Eichhorn, P.J.; Gili, M.; Scaltriti, M.; Serra, V.; Guzman, M.; Nijkamp, W.; Beijersbergen, R.L.; Valero, V.; Seoane, J.; Bernards, R.; Baselga, J. Phosphatidylinositol 3-kinase hyperactivation results in lapatinib resistance that is reversed by the mTOR/phosphatidylinositol 3-kinase inhibitor NVP-BEZ235 (2008), Cancer Res., 68, 9221-9230.
[Baryawno 2010] Baryawno, N.; Sveinbjoernsson, B.; Eksborg, S.; Chen, C.S.; Kogner, P.; Johnsen, J.I. Small-molecule inhibitors of phosphatidylinositol 3-kinase/Akt signaling inhibit Wnt/beta-catenin pathway cross-talk and suppress medulloblastoma growth (2010), Cancer Res., 70, 266-276.
[Zhao 2010] Zhao, L.; Vogt, P.K. Hot-spot mutations in p110alpha of phosphatidylinositol 3-kinase (PI3K): Differential interactions with the regulatory subunit p85 and with RAS (2010), Cell Cycle, 9, 596-600.
[Montenegro 2009] Montenegro, D.E.; Franklin, T.; Moscinski, L.C.; Zuckerman, K.S.; Hu, X.T. TGFbeta inhibits GM-CSF-induced phosphorylation of ERK and MEK in human myeloid leukaemia cell lines via inhibition of phosphatidylinositol 3-kinase (PI3-k) (2009), Cell Prolif., 42, 1-9.
[Kang 2010] Kang, M.H.; Kim, J.S.; Seo, J.E.; Oh, S.C.; Yoo, Y.A. BMP2 accelerates the motility and invasiveness of gastric cancer cells via activation of the phosphatidylinositol 3-kinase (PI3K)/Akt pathway (2010), Exp. Cell Res., 316, 24-37.
[Rivard 2009] Rivard, N. Phosphatidylinositol 3-kinase: a key regulator in adherens junction formation and function (2009), Front. Biosci., 14, 510-522.
[Kinoshita 2008] Kinoshita, H.; Matsuda, N.; Kaba, H.; Hatakeyama, N.; Azma, T.; Nakahata, K.; Kuroda, Y.; Tange, K.; Iranami, H.; Hatano, Y. Roles of phosphatidylinositol 3-kinase-Akt and NADPH oxidase in adenosine 5-triphosphate-sensitive K+ channel function impaired by high glucose in the human artery (2008), Hypertension, 52, 507-513.
[Wang 2009] Wang, J.; Rajput, A.; Kan, J.L.; Rose, R.; Liu, X.Q.; Kuropatwinski, K.; Hauser, J.; Beko, A.; Dominquez, I.; Sharratt, E.A.; Brattain, L.; Levea, C.; Sun, F.L.; Keane, D.M.; Gibson, N.W.; Brattain, M.G. Knockdown of Ron kinase inhibits mutant phosphatidylinositol 3-kinase and reduces metastasis in human colon carcinoma (2009), J. Biol. Chem., 284, 10912-10922.
[Scholl 2008] Scholl, S.; Bondeva, T.; Liu, Y.; Clement, J.H.; Hoeffken, K.; Wetzker, R. Additive effects of PI3-kinase and MAPK activities on NB4 cell granulocyte differentiation: potential role of phosphatidylinositol 3-kinase gamma (2008), J. Cancer Res. Clin. Oncol., 134, 861-872.
[McLaughlin 2008] McLaughlin, N.J.; Banerjee, A.; Khan, S.Y.; Lieber, J.L.; Kelher, M.R.; Gamboni-Robertson, F.; Sheppard, F.R.; Moore, E.E.; Mierau, G.W.; Elzi, D.J.; Silliman, C.C. Platelet-activating factor-mediated endosome formation causes membrane translocation of p67phox and p40phox that requires recruitment and activation of p38 MAPK, Rab5a, and phosphatidylinositol 3-kinase in human neutrophils (2008), J. Immunol., 180, 8192-8203.
[Lau 2008] Lau, C.; Wang, X.; Song, L.; North, M.; Wiehler, S.; Proud, D.; Chow, C.W. Syk associates with clathrin and mediates phosphatidylinositol 3-kinase activation during human rhinovirus internalization (2008), J. Immunol., 180, 870-880.
[Ayral-Kaloustian 2009] Ayral-Kaloustian, S.; Gu, J.; Lucas, J.; Cinque, M.; Gaydos, C.; Zask, A.; Chaudhary, I.; Wang, J.; Di, L.; Young, M.; Ruppen, M.; Mansour, T.S.; Gibbons, J.J.; Yu, K. Hybrid inhibitors of phosphatidylinositol 3-kinase (PI3K) and the mammalian target of rapamycin (mTOR): design, synthesis, and superior antitumor activity of novel wortmannin-rapamycin conjugates (2009), J. Med. Chem., 53, 452-459.
[Pereira 2008] Pereira, R.I.; Leitner, J.W.; Erickson, C.; Draznin, B. Pioglitazone acutely stimulates adiponectin secretion from mouse and human adipocytes via activation of the phosphatidylinositol 3-kinase (2008), Life Sci., 83, 638-643.
[Itakura 2008] Itakura, E.; Kishi, C.; Inoue, K.; Mizushima, N. Beclin 1 forms two distinct phosphatidylinositol 3-kinase complexes with mammalian Atg14 and UVRAG (2008), Mol. Biol. Cell, 19, 5360-5372.
[Fernandes 2009] Fernandes, A.F.; Bian, Q.; Jiang, J.K.; Thomas, C.J.; Taylor, A.; Pereira, P.; Shang, F. Proteasome inactivation promotes p38 mitogen-activated protein kinase-dependent phosphatidylinositol 3-kinase activation and increases interleukin-8 production in retinal pigment epithelial cells (2009), Mol. Biol. Cell, 20, 3690-3699.
[Hu 2008] Hu, J.; Xia, X.; Cheng, A.; Wang, G.; Luo, X.; Reed, M.F.; Fojo, T.; Oetting, A.; Gong, J.; Yen, P.M. A peptide inhibitor derived from p55PIK phosphatidylinositol 3-kinase regulatory subunit: a novel cancer therapy (2008), Mol. Cancer Ther., 7, 3719-3728.
[Akashi 2009] Akashi, T.; Yamori, T. Proteomic analysis of phosphoproteins sensitive to a phosphatidylinositol 3-kinase inhibitor, ZSTK474, by using SELDI-TOF MS (2009), Proteome Sci., 7, 14.
[Marwick 2010] Marwick, J.A.; Chung, K.F.; Adcock, I.M. Phosphatidylinositol 3-kinase isoforms as targets in respiratory disease (2010), Ther. Adv. Respir. Dis., 2009, 1-16.
[Chan 2009] Chan, G.; Bivins-Smith, E.R.; Smith, M.S.; Yurochko, A.D. NF-kappaB and phosphatidylinositol 3-kinase activity mediates the HCMV-induced atypical M1/M2 polarization of monocytes (2009), Virus Res., 144, 329-333.
[Karam 2012] Karam, M.; Lassarre, C.; Legay, C.; Ricort, J.M. Phosphatidylinositol 3-kinase and protein kinase D1 specifically cooperate to negatively regulate the insulin-like growth factor signaling pathway (2012), Biochim. Biophys. Acta, 1823, 558-569.
[Zheng 2010] Zheng, W.; Gorre, N.; Shen, Y.; Noda, T.; Ogawa, W.; Lundin, E.; Liu, K. Maternal phosphatidylinositol 3-kinase signalling is crucial for embryonic genome activation and preimplantation embryogenesis (2010), EMBO Rep., 11, 890-895.
[Venkatareddy 2016] Venkatareddy, M.; Verma, R.; Kalinowski, A.; Patel, S.R.; Shisheva, A.; Garg, P. Distinct requirements for vacuolar protein sorting 34 downstream effector phosphatidylinositol 3-phosphate 5-kinase in podocytes versus proximal tubular cells (2016), J. Am. Soc. Nephrol., 27, 2702-2719.
[Mirzaa 2015] Mirzaa, G.M.; Conti, V.; Timms, A.E.; Smyser, C.D.; Ahmed, S.; Carter, M.; Barnett, S.; Hufnagel, R.B.; Goldstein, A.; Narumi-Kishimoto, Y.; Olds, C.; Collins, S.; Johnston, K.; Deleuze, J.F.; Nitschke, P.; Friend, K.; Harris, C.; Goetsch, A.; Martin, B.; Boyle, E.A.; Parrini, E.; Mei, D.; Tattini, L.; Slavotinek, A.; Blair, E.; Barnett, C.; Shendure, J.; Chelly, J.; Dobyns, W.B.; Guerrini, R. Characterisation of mutations of the phosphoinositide-3-kinase regulatory subunit, PIK3R2, in perisylvian polymicrogyria: a next-generation sequencing study (2015), Lancet Neurol., 14, 1182-1195.
[Burrows 2016] Burrows, N.; Williams, J.; Telfer, B.A.; Resch, J.; Valentine, H.R.; Fitzmaurice, R.J.; Eustace, A.; Irlam, J.; Rowling, E.J.; Hoang-Vu, C.; West, C.M.; Brabant, G.; Williams, K.J. Phosphatidylinositide 3-kinase (PI3K) and PI3K-related kinase (PIKK) activity contributes to radioresistance in thyroid carcinomas (2016), Oncotarget, 7, 63106-63123.
[Backer 2016] Backer, J.M. The intricate regulation and complex functions of the Class III phosphoinositide 3-kinase Vps34 (2016), Biochem. J., 473, 2251-2271 .